superpathway of stearidonate biosynthesis (cyanobacteria)

Organisms with evidence: Synechocystis sp. PCC 6803, Limnospira platensis
Source: MetaCyc
The source copy stores no step order; order and directions below are inferred from shared metabolites.

Identifier: PWY-7596
Pathway class: Polyunsaturated Fatty Acid Biosynthesis
Sub-pathways: oleate biosynthesis III (cyanobacteria)
Expected taxonomic range: Cyanobacteriota
Key reactions: gamma-linolenoyl-lipid 15-desaturase

Reactions in order:
1. a stearoyl-[acp] + sn-glycerol 3-phosphate => 1-stearoyl-sn-glycerol 3-phosphate + a soluble [acyl-carrier protein] (EC 2.3.1.15; RXN-16024)
   no enzyme is linked to this step in the database
2. an acyl-[acyl-carrier protein] + 1-stearoyl-sn-glycerol 3-phosphate => a 1-stearoyl 2-acyl-sn-glycerol 3-phosphate + a soluble [acyl-carrier protein] (EC 2.3.1.51; RXN-16067)
   enzyme: 1-acylglycerol-3-phosphate O-acyltransferase [Synechocystis sp. PCC 6803], encoded by sll1848 (P74498), sll1752 (P73054)
3. a 1-stearoyl 2-acyl-sn-glycerol 3-phosphate + 2 reduced ferredoxin [iron-sulfur] cluster + oxygen + 2 H+ => a 1-oleoyl 2-acyl-sn-glycerol 3-phosphate + 2 oxidized ferredoxin [iron-sulfur] cluster + 2 H2O (EC 1.14.19.28; RXN-16023)
   enzyme: sn-1 stearoyl-lipid 9-desaturase [Synechocystis sp. PCC 6803], encoded by desC (sll0541)
4. a 1-oleoyl 2-acyl-sn-glycerol 3-phosphate + 2 reduced ferredoxin [iron-sulfur] cluster + oxygen + 2 H+ => a 1-linoleoyl 2-acyl-sn-glycerol 3-phosphate + 2 oxidized ferredoxin [iron-sulfur] cluster + 2 H2O (EC 1.14.19.45; RXN-16068)
   enzyme: sn-1 oleoyl-lipid 12-desaturase [Synechocystis sp. PCC 6803], encoded by desA (slr1350)
5. a 1-linoleoyl 2-acyl-sn-glycerol 3-phosphate + oxygen + 2 reduced ferredoxin [iron-sulfur] cluster + 2 H+ => a 1-γ-linolenoyl 2-acyl-sn-glycerol 3-phosphate + 2 H2O + 2 oxidized ferredoxin [iron-sulfur] cluster (EC 1.14.19.46; RXN-16069)
   enzyme: linoleoyl-lipid 6-desaturase [Synechocystis sp. PCC 6803], encoded by desD (sll0262)
   enzyme: linoleoyl-lipid 6-desaturase [Arthrospira platensis], encoded by desD (Q54795); located in inner membrane (sensu Gram-negative Bacteria), thylakoid membrane
6. a 1-γ-linolenoyl 2-acyl-sn-glycerol 3-phosphate + oxygen + 2 reduced ferredoxin [iron-sulfur] cluster + 2 H+ => a 1-stearidonoyl 2-acyl-sn-glycerol 3-phosphate + 2 H2O + 2 oxidized ferredoxin [iron-sulfur] cluster (EC 1.14.19.36; RXN-16070)
   enzyme: γ-linolenoyl-lipid 15-desaturase [Synechocystis sp. PCC 6803], encoded by desB (sll1441)

Genes (6): sll1848, sll1752, desC, desA, desD, desB
